# Phospholysine phosphohistidine inorganic pyrophosphate phosphatase (gene LHPP, UniProt Q0VD18, BMDBP01124)

Organism: Bos taurus
Type: enzyme
EC: 3.1.3.-, 3.6.1.1
General function: Carbohydrate transport and metabolism
Specific function: Phosphatase that hydrolyzes imidodiphosphate, 3-phosphohistidine and 6-phospholysine. Has broad substrate specificity and can also hydrolyze inorganic diphosphate, but with lower efficiency.

## Associated metabolites
Pyrophosphate